HLA-DRB1 (Homo sapiens): relations recorded in NCI Pathway Interaction Database
Pathway Commons derived these pairs by rule from the database's reactions. Any PMIDs belong to those reactions, and may not test the pair.

HLA-DRB1 catalyses a step that follows the step catalysed by AGT [PMID 1883394, 8125934, 9846481, 10677043, 11287959, 11355880 and 11 more]; PTP4A3 [PMID 1883394, 8125934, 9846481, 10677043, 11287959, 11355880 and 11 more].